ascorbate-2-phosphate (part 2 of 3)
Homo sapiens, Comparative Toxicogenomics Database, MeSH C011669

- [[ascorbate-2-phosphate co-treated with Chir 99021 co-treated with XAV939 co-treated with BMP4 protein] co-treated with [INHBA protein binds to INHBA protein]] results in increased expression of KRT6A mRNA (PMID 34480604)
- [[ascorbate-2-phosphate co-treated with Chir 99021 co-treated with XAV939 co-treated with BMP4 protein] co-treated with [INHBA protein binds to INHBA protein]] results in increased expression of LEF1 mRNA (PMID 34480604)
- [[ascorbate-2-phosphate co-treated with Chir 99021 co-treated with XAV939 co-treated with BMP4 protein] co-treated with [INHBA protein binds to INHBA protein]] results in increased expression of LUM mRNA (PMID 34480604)
- [[ascorbate-2-phosphate co-treated with Chir 99021 co-treated with XAV939 co-treated with BMP4 protein] co-treated with [INHBA protein binds to INHBA protein]] results in increased expression of MAFG mRNA (PMID 34480604)
- [[ascorbate-2-phosphate co-treated with Chir 99021 co-treated with XAV939 co-treated with BMP4 protein] co-treated with [INHBA protein binds to INHBA protein]] results in increased expression of MLIP mRNA (PMID 34480604)
- [[ascorbate-2-phosphate co-treated with Chir 99021 co-treated with XAV939 co-treated with BMP4 protein] co-treated with [INHBA protein binds to INHBA protein]] results in increased expression of MMP1 mRNA (PMID 34480604)
- [[ascorbate-2-phosphate co-treated with Chir 99021 co-treated with XAV939 co-treated with BMP4 protein] co-treated with [INHBA protein binds to INHBA protein]] results in increased expression of MPZL1 mRNA (PMID 34480604)
- [[ascorbate-2-phosphate co-treated with Chir 99021 co-treated with XAV939 co-treated with BMP4 protein] co-treated with [INHBA protein binds to INHBA protein]] results in increased expression of MYL4 mRNA (PMID 34480604)
- [[ascorbate-2-phosphate co-treated with Chir 99021 co-treated with XAV939 co-treated with BMP4 protein] co-treated with [INHBA protein binds to INHBA protein]] results in increased expression of NEUROG2 mRNA (PMID 34480604)
- [[ascorbate-2-phosphate co-treated with Chir 99021 co-treated with XAV939 co-treated with BMP4 protein] co-treated with [INHBA protein binds to INHBA protein]] results in increased expression of NQO1 mRNA (PMID 34480604)
- [[ascorbate-2-phosphate co-treated with Chir 99021 co-treated with XAV939 co-treated with BMP4 protein] co-treated with [INHBA protein binds to INHBA protein]] results in increased expression of NR2F1 mRNA (PMID 34480604)
- [[ascorbate-2-phosphate co-treated with Chir 99021 co-treated with XAV939 co-treated with BMP4 protein] co-treated with [INHBA protein binds to INHBA protein]] results in increased expression of NR2F2 mRNA (PMID 34480604)
- [[ascorbate-2-phosphate co-treated with Chir 99021 co-treated with XAV939 co-treated with BMP4 protein] co-treated with [INHBA protein binds to INHBA protein]] results in increased expression of OLIG2 mRNA (PMID 34480604)
- [[ascorbate-2-phosphate co-treated with Chir 99021 co-treated with XAV939 co-treated with BMP4 protein] co-treated with [INHBA protein binds to INHBA protein]] results in increased expression of PDE1A mRNA (PMID 34480604)
- [[ascorbate-2-phosphate co-treated with Chir 99021 co-treated with XAV939 co-treated with BMP4 protein] co-treated with [INHBA protein binds to INHBA protein]] results in increased expression of PLN mRNA (PMID 34480604)
- [[ascorbate-2-phosphate co-treated with Chir 99021 co-treated with XAV939 co-treated with BMP4 protein] co-treated with [INHBA protein binds to INHBA protein]] results in increased expression of RARA mRNA (PMID 34480604)
- [[ascorbate-2-phosphate co-treated with Chir 99021 co-treated with XAV939 co-treated with BMP4 protein] co-treated with [INHBA protein binds to INHBA protein]] results in increased expression of RBM20 mRNA (PMID 34480604)
- [[ascorbate-2-phosphate co-treated with Chir 99021 co-treated with XAV939 co-treated with BMP4 protein] co-treated with [INHBA protein binds to INHBA protein]] results in increased expression of RRAD mRNA (PMID 34480604)
- [[ascorbate-2-phosphate co-treated with Chir 99021 co-treated with XAV939 co-treated with BMP4 protein] co-treated with [INHBA protein binds to INHBA protein]] results in increased expression of SCARB1 mRNA (PMID 34480604)
- [[ascorbate-2-phosphate co-treated with Chir 99021 co-treated with XAV939 co-treated with BMP4 protein] co-treated with [INHBA protein binds to INHBA protein]] results in increased expression of SCN2A mRNA (PMID 34480604)
- [[ascorbate-2-phosphate co-treated with Chir 99021 co-treated with XAV939 co-treated with BMP4 protein] co-treated with [INHBA protein binds to INHBA protein]] results in increased expression of SEMA3C mRNA (PMID 34480604)
- [[ascorbate-2-phosphate co-treated with Chir 99021 co-treated with XAV939 co-treated with BMP4 protein] co-treated with [INHBA protein binds to INHBA protein]] results in increased expression of SERPINA1 mRNA (PMID 34480604)
- [[ascorbate-2-phosphate co-treated with Chir 99021 co-treated with XAV939 co-treated with BMP4 protein] co-treated with [INHBA protein binds to INHBA protein]] results in increased expression of SH3BP5 mRNA (PMID 34480604)
- [[ascorbate-2-phosphate co-treated with Chir 99021 co-treated with XAV939 co-treated with BMP4 protein] co-treated with [INHBA protein binds to INHBA protein]] results in increased expression of SLCO2B1 mRNA (PMID 34480604)
- [[ascorbate-2-phosphate co-treated with Chir 99021 co-treated with XAV939 co-treated with BMP4 protein] co-treated with [INHBA protein binds to INHBA protein]] results in increased expression of SQSTM1 mRNA (PMID 34480604)
- [[ascorbate-2-phosphate co-treated with Chir 99021 co-treated with XAV939 co-treated with BMP4 protein] co-treated with [INHBA protein binds to INHBA protein]] results in increased expression of TBX2 mRNA (PMID 34480604)
- [[ascorbate-2-phosphate co-treated with Chir 99021 co-treated with XAV939 co-treated with BMP4 protein] co-treated with [INHBA protein binds to INHBA protein]] results in increased expression of TFAP2A mRNA (PMID 34480604)
- [[ascorbate-2-phosphate co-treated with Chir 99021 co-treated with XAV939 co-treated with BMP4 protein] co-treated with [INHBA protein binds to INHBA protein]] results in increased expression of TFAP2B mRNA (PMID 34480604)
- [[ascorbate-2-phosphate co-treated with Chir 99021 co-treated with XAV939 co-treated with BMP4 protein] co-treated with [INHBA protein binds to INHBA protein]] results in increased expression of TF mRNA (PMID 34480604)
- [[ascorbate-2-phosphate co-treated with Chir 99021 co-treated with XAV939 co-treated with BMP4 protein] co-treated with [INHBA protein binds to INHBA protein]] results in increased expression of TM4SF4 mRNA (PMID 34480604)
- [[ascorbate-2-phosphate co-treated with Chir 99021 co-treated with XAV939 co-treated with BMP4 protein] co-treated with [INHBA protein binds to INHBA protein]] results in increased expression of TTR mRNA (PMID 34480604)
- [[ascorbate-2-phosphate co-treated with Chir 99021 co-treated with XAV939 co-treated with BMP4 protein] co-treated with [INHBA protein binds to INHBA protein]] results in increased expression of TXNRD1 mRNA (PMID 34480604)
- [[ascorbate-2-phosphate co-treated with Chir 99021 co-treated with XAV939 co-treated with BMP4 protein] co-treated with [INHBA protein binds to INHBA protein]] results in increased expression of UGT2A3 mRNA (PMID 34480604)
- [[ascorbate-2-phosphate co-treated with Chir 99021 co-treated with XAV939 co-treated with BMP4 protein] co-treated with [INHBA protein binds to INHBA protein]] results in increased expression of VCAM1 mRNA (PMID 34480604)
- [[ascorbate-2-phosphate co-treated with Chir 99021 co-treated with XAV939 co-treated with BMP4 protein] co-treated with [INHBA protein binds to INHBA protein]] results in increased expression of VGLL1 mRNA (PMID 34480604)
- [[ascorbate-2-phosphate co-treated with Chir 99021 co-treated with XAV939 co-treated with BMP4 protein] co-treated with [INHBA protein binds to INHBA protein]] results in increased expression of VTN mRNA (PMID 34480604)
- [[ascorbate-2-phosphate co-treated with Chir 99021 co-treated with XAV939 co-treated with BMP4 protein] co-treated with [INHBA protein binds to INHBA protein]] results in increased expression of ZFAND2A mRNA (PMID 34480604)
- cordycepin inhibits the reaction [pyrrolidine dithiocarbamic acid inhibits the reaction [[Dexamethasone co-treated with ascorbate-2-phosphate co-treated with beta-glycerophosphoric acid] results in increased expression of COL1A1 mRNA]] (PMID 34575692)
- [Dexamethasone co-treated with ascorbate-2-phosphate co-treated with beta-glycerophosphoric acid] results in increased expression of COL1A1 mRNA (PMID 34575692)
- pyrrolidine dithiocarbamic acid inhibits the reaction [[Dexamethasone co-treated with ascorbate-2-phosphate co-treated with beta-glycerophosphoric acid] results in increased expression of COL1A1 mRNA] (PMID 34575692)
- [Rutin co-treated with Dexamethasone co-treated with ascorbate-2-phosphate co-treated with beta-glycerophosphoric acid] results in increased expression of COL1A1 mRNA (PMID 34562440)
- [Dexamethasone co-treated with beta-glycerophosphoric acid co-treated with ascorbate-2-phosphate] results in increased expression of CTNNB1 mRNA (PMID 35738543)
- lead nitrate inhibits the reaction [[Dexamethasone co-treated with beta-glycerophosphoric acid co-treated with ascorbate-2-phosphate] results in increased expression of CTNNB1 mRNA] (PMID 35738543)
- ascorbate-2-phosphate inhibits the reaction [Dihydrotestosterone results in increased expression of DKK1 mRNA] (PMID 20701628)
- ascorbate-2-phosphate inhibits the reaction [Dihydrotestosterone results in increased expression of DKK1 protein] (PMID 20701628)
- [Dexamethasone co-treated with beta-glycerophosphoric acid co-treated with ascorbate-2-phosphate] results in increased expression of DMP1 mRNA (PMID 35738543)
- lead nitrate inhibits the reaction [[Dexamethasone co-treated with beta-glycerophosphoric acid co-treated with ascorbate-2-phosphate] results in increased expression of DMP1 mRNA] (PMID 35738543)
- [Dexamethasone co-treated with beta-glycerophosphoric acid co-treated with ascorbate-2-phosphate] results in increased expression of DSPP mRNA (PMID 35738543)
- lead nitrate inhibits the reaction [[Dexamethasone co-treated with beta-glycerophosphoric acid co-treated with ascorbate-2-phosphate] results in increased expression of DSPP mRNA] (PMID 35738543)
- [Acetylcysteine co-treated with ascorbate-2-phosphate] affects the expression of GJA1 mRNA (PMID 32610363)
- bisphenol A affects the reaction [[Acetylcysteine co-treated with ascorbate-2-phosphate] affects the expression of GJA1 mRNA] (PMID 32610363)
- Fulvestrant affects the reaction [[Acetylcysteine co-treated with ascorbate-2-phosphate] affects the expression of GJA1 mRNA] (PMID 32610363)
- [Fulvestrant co-treated with U 0126] affects the reaction [[Acetylcysteine co-treated with ascorbate-2-phosphate] affects the expression of GJA1 mRNA] (PMID 32610363)
- U 0126 affects the reaction [[Acetylcysteine co-treated with ascorbate-2-phosphate] affects the expression of GJA1 mRNA] (PMID 32610363)
- 2-(4-morpholinyl)-8-phenyl-4H-1-benzopyran-4-one inhibits the reaction [ascorbate-2-phosphate results in increased secretion of IGF1 protein] (PMID 19416266)
- 2-(4-morpholinyl)-8-phenyl-4H-1-benzopyran-4-one results in increased expression of ascorbate-2-phosphate results in increased expression of IGF1 mRNA (PMID 19416266)
- MAP1LC3B protein affects the reaction [[Dexamethasone co-treated with ascorbate-2-phosphate co-treated with beta-glycerophosphoric acid] results in increased expression of RUNX2 mRNA] (PMID 23111315)
- [Dexamethasone co-treated with ascorbate-2-phosphate co-treated with beta-glycerophosphoric acid] affects the phosphorylation of MTOR protein (PMID 23111315)
- dorsomorphin inhibits the reaction [[Dexamethasone co-treated with ascorbate-2-phosphate co-treated with beta-glycerophosphoric acid] affects the phosphorylation of MTOR protein] (PMID 23111315)
- MTOR protein affects the reaction [[Dexamethasone co-treated with ascorbate-2-phosphate co-treated with beta-glycerophosphoric acid] affects the phosphorylation of RPS6KB1 protein] (PMID 23111315)
- Sirolimus inhibits the reaction [[Dexamethasone co-treated with ascorbate-2-phosphate co-treated with beta-glycerophosphoric acid] affects the phosphorylation of MTOR protein] (PMID 23111315)
- PARG mRNA inhibits the reaction [[Dexamethasone co-treated with ascorbate-2-phosphate co-treated with beta-glycerophosphoric acid co-treated with Cholecalciferol] results in increased expression of PARP1 protein] (PMID 22940495)
- PARG mRNA inhibits the reaction [[Dexamethasone co-treated with ascorbate-2-phosphate co-treated with beta-glycerophosphoric acid co-treated with Cholecalciferol] results in increased expression of SPP1 mRNA] (PMID 22940495)
- PARG mRNA promotes the reaction [[Dexamethasone co-treated with ascorbate-2-phosphate co-treated with beta-glycerophosphoric acid co-treated with Cholecalciferol] results in increased expression of RUNX2 mRNA] (PMID 22940495)
- [Dexamethasone co-treated with ascorbate-2-phosphate co-treated with beta-glycerophosphoric acid co-treated with Cholecalciferol] results in increased expression of PARP1 protein modified form (PMID 22940495)
- PARP1 mRNA promotes the reaction [[Dexamethasone co-treated with ascorbate-2-phosphate co-treated with beta-glycerophosphoric acid co-treated with Cholecalciferol] results in increased expression of RUNX2 mRNA] (PMID 22940495)
- [Dexamethasone co-treated with ascorbate-2-phosphate co-treated with beta-glycerophosphoric acid] affects the phosphorylation of RPS6KB1 protein (PMID 23111315)
- dorsomorphin inhibits the reaction [[Dexamethasone co-treated with ascorbate-2-phosphate co-treated with beta-glycerophosphoric acid] affects the phosphorylation of RPS6KB1 protein] (PMID 23111315)
- Sirolimus inhibits the reaction [[Dexamethasone co-treated with ascorbate-2-phosphate co-treated with beta-glycerophosphoric acid] affects the phosphorylation of RPS6KB1 protein] (PMID 23111315)
- [Dexamethasone co-treated with ascorbate-2-phosphate co-treated with beta-glycerophosphoric acid] results in increased phosphorylation of RPTOR protein (PMID 23111315)
- Ammonium Chloride inhibits the reaction [[Dexamethasone co-treated with ascorbate-2-phosphate co-treated with beta-glycerophosphoric acid] results in increased expression of RUNX2 mRNA] (PMID 23111315)
- bafilomycin A1 inhibits the reaction [[Dexamethasone co-treated with ascorbate-2-phosphate co-treated with beta-glycerophosphoric acid] results in increased expression of RUNX2 mRNA] (PMID 23111315)
- Chloroquine inhibits the reaction [[Dexamethasone co-treated with ascorbate-2-phosphate co-treated with beta-glycerophosphoric acid] results in increased expression of RUNX2 mRNA] (PMID 23111315)
- cordycepin inhibits the reaction [pyrrolidine dithiocarbamic acid inhibits the reaction [[Dexamethasone co-treated with ascorbate-2-phosphate co-treated with beta-glycerophosphoric acid] results in increased expression of RUNX2 mRNA]] (PMID 34575692)
- [Dexamethasone co-treated with ascorbate-2-phosphate co-treated with beta-glycerophosphoric acid co-treated with Cholecalciferol] results in increased expression of RUNX2 mRNA (PMID 22940495)
- [Dexamethasone co-treated with ascorbate-2-phosphate co-treated with beta-glycerophosphoric acid] results in increased expression of RUNX2 mRNA (PMID 23111315, 34575692)
- [Dexamethasone co-treated with beta-glycerophosphoric acid co-treated with ascorbate-2-phosphate] results in increased expression of RUNX2 mRNA (PMID 35738543)
- dorsomorphin inhibits the reaction [[Dexamethasone co-treated with ascorbate-2-phosphate co-treated with beta-glycerophosphoric acid] results in increased expression of RUNX2 mRNA] (PMID 23111315)
- lead nitrate inhibits the reaction [[Dexamethasone co-treated with beta-glycerophosphoric acid co-treated with ascorbate-2-phosphate] results in increased expression of RUNX2 mRNA] (PMID 35738543)
- pyrrolidine dithiocarbamic acid inhibits the reaction [[Dexamethasone co-treated with ascorbate-2-phosphate co-treated with beta-glycerophosphoric acid] results in increased expression of RUNX2 mRNA] (PMID 34575692)
- [Rutin co-treated with Dexamethasone co-treated with ascorbate-2-phosphate co-treated with beta-glycerophosphoric acid] results in increased expression of RUNX2 mRNA (PMID 34562440)
- Sirolimus inhibits the reaction [[Dexamethasone co-treated with ascorbate-2-phosphate co-treated with beta-glycerophosphoric acid] results in increased expression of RUNX2 mRNA] (PMID 23111315)
- cordycepin inhibits the reaction [pyrrolidine dithiocarbamic acid inhibits the reaction [[Dexamethasone co-treated with ascorbate-2-phosphate co-treated with beta-glycerophosphoric acid] results in increased expression of SP7 mRNA]] (PMID 34575692)
- [Dexamethasone co-treated with ascorbate-2-phosphate co-treated with beta-glycerophosphoric acid co-treated with Cholecalciferol] results in increased expression of SP7 mRNA (PMID 22940495)
- [Dexamethasone co-treated with ascorbate-2-phosphate co-treated with beta-glycerophosphoric acid] results in increased expression of SP7 mRNA (PMID 34575692)
- pyrrolidine dithiocarbamic acid inhibits the reaction [[Dexamethasone co-treated with ascorbate-2-phosphate co-treated with beta-glycerophosphoric acid] results in increased expression of SP7 mRNA] (PMID 34575692)
- [Dexamethasone co-treated with ascorbate-2-phosphate co-treated with beta-glycerophosphoric acid co-treated with Cholecalciferol] results in increased expression of SPP1 mRNA (PMID 22940495)
- [Dexamethasone co-treated with ascorbate-2-phosphate co-treated with beta-glycerophosphoric acid] affects the expression of SQSTM1 protein (PMID 23111315)
- [Dexamethasone co-treated with beta-glycerophosphoric acid co-treated with ascorbate-2-phosphate] results in increased expression of WNT1 mRNA (PMID 35738543)
- lead nitrate inhibits the reaction [[Dexamethasone co-treated with beta-glycerophosphoric acid co-treated with ascorbate-2-phosphate] results in increased expression of WNT1 mRNA] (PMID 35738543)

Effects on cell and tissue processes:
- Ammonium Chloride inhibits the reaction [[Dexamethasone co-treated with ascorbate-2-phosphate co-treated with beta-glycerophosphoric acid] results in increased alkaline phosphatase activity], in Dental Pulp, Mesenchymal Stem Cells, Cells, Cultured (PMID 23111315)
- Ammonium Chloride inhibits the reaction [[[Dexamethasone co-treated with ascorbate-2-phosphate co-treated with beta-glycerophosphoric acid] results in increased osteoblast differentiation] which results in increased alkaline phosphatase activity], in Dental Pulp, Mesenchymal Stem Cells, Cells, Cultured (PMID 23111315)
- bafilomycin A1 inhibits the reaction [[Dexamethasone co-treated with ascorbate-2-phosphate co-treated with beta-glycerophosphoric acid] results in increased alkaline phosphatase activity], in Dental Pulp, Mesenchymal Stem Cells, Cells, Cultured (PMID 23111315)
- bafilomycin A1 inhibits the reaction [[[Dexamethasone co-treated with ascorbate-2-phosphate co-treated with beta-glycerophosphoric acid] results in increased osteoblast differentiation] which results in increased alkaline phosphatase activity], in Dental Pulp, Mesenchymal Stem Cells, Cells, Cultured (PMID 23111315)
- Chloroquine inhibits the reaction [[Dexamethasone co-treated with ascorbate-2-phosphate co-treated with beta-glycerophosphoric acid] results in increased alkaline phosphatase activity], in Dental Pulp, Mesenchymal Stem Cells, Cells, Cultured (PMID 23111315)
- Chloroquine inhibits the reaction [[[Dexamethasone co-treated with ascorbate-2-phosphate co-treated with beta-glycerophosphoric acid] results in increased osteoblast differentiation] which results in increased alkaline phosphatase activity], in Dental Pulp, Mesenchymal Stem Cells, Cells, Cultured (PMID 23111315)
- [Dexamethasone co-treated with ascorbate-2-phosphate co-treated with beta-glycerophosphoric acid] results in increased alkaline phosphatase activity, in Dental Pulp, Mesenchymal Stem Cells, Cells, Cultured (PMID 23111315)
- [[Dexamethasone co-treated with ascorbate-2-phosphate co-treated with beta-glycerophosphoric acid] results in increased osteoblast differentiation] which results in increased alkaline phosphatase activity, in Dental Pulp, Mesenchymal Stem Cells, Cells, Cultured (PMID 23111315)
- dorsomorphin inhibits the reaction [[Dexamethasone co-treated with ascorbate-2-phosphate co-treated with beta-glycerophosphoric acid] results in increased alkaline phosphatase activity], in Dental Pulp, Mesenchymal Stem Cells, Cells, Cultured (PMID 23111315)
- dorsomorphin inhibits the reaction [[[Dexamethasone co-treated with ascorbate-2-phosphate co-treated with beta-glycerophosphoric acid] results in increased osteoblast differentiation] which results in increased alkaline phosphatase activity], in Dental Pulp, Mesenchymal Stem Cells, Cells, Cultured (PMID 23111315)
- MAP1LC3B protein affects the reaction [[Dexamethasone co-treated with ascorbate-2-phosphate co-treated with beta-glycerophosphoric acid] results in increased alkaline phosphatase activity], in Dental Pulp, Mesenchymal Stem Cells, Cells, Cultured (PMID 23111315)
- MAP1LC3B protein affects the reaction [[[Dexamethasone co-treated with ascorbate-2-phosphate co-treated with beta-glycerophosphoric acid] results in increased osteoblast differentiation] which results in increased alkaline phosphatase activity], in Dental Pulp, Mesenchymal Stem Cells, Cells, Cultured (PMID 23111315)
- MTOR protein affects the reaction [[Dexamethasone co-treated with ascorbate-2-phosphate co-treated with beta-glycerophosphoric acid] results in increased alkaline phosphatase activity], in Dental Pulp, Mesenchymal Stem Cells, Cells, Cultured (PMID 23111315)
- MTOR protein affects the reaction [[[Dexamethasone co-treated with ascorbate-2-phosphate co-treated with beta-glycerophosphoric acid] results in increased osteoblast differentiation] which results in increased alkaline phosphatase activity], in Dental Pulp, Mesenchymal Stem Cells, Cells, Cultured (PMID 23111315)
- [Rutin co-treated with Dexamethasone co-treated with ascorbate-2-phosphate co-treated with beta-glycerophosphoric acid] results in increased alkaline phosphatase activity, in Dental Pulp, Stem Cells, Cells, Cultured (PMID 34562440)
